CDP-diacylglycerol--glycerol-3-phosphate 3-phosphatidyltransferase, mitochondrial (gene PGS1, UniProt Q2KJ28, BMDBP00078) (part 6 of 16)

Organism: Bos taurus

Pathways
Cardiolipin Biosynthesis CL(18:0/18:1(11Z)/18:1(11Z)/18:1(9Z)) (SMP0078312); Cardiolipin Biosynthesis CL(18:0/18:1(11Z)/18:1(11Z)/18:2(9Z,12Z)) (SMP0078313); Cardiolipin Biosynthesis CL(18:0/18:1(11Z)/18:1(11Z)/20:4(5Z,8Z,11Z,14Z)) (SMP0078314); Cardiolipin Biosynthesis CL(18:0/18:1(11Z)/18:1(11Z)/22:5(4Z,7Z,10Z,13Z,16Z)) (SMP0078315); Cardiolipin Biosynthesis CL(18:0/18:1(11Z)/18:1(11Z)/22:5(7Z,10Z,13Z,16Z,19Z)) (SMP0078316); Cardiolipin Biosynthesis CL(18:0/18:1(11Z)/18:1(11Z)/22:6(4Z,7Z,10Z,13Z,16Z,19Z)) (SMP0078317); Cardiolipin Biosynthesis CL(18:0/18:1(11Z)/18:1(9Z)/16:0) (SMP0078318); Cardiolipin Biosynthesis CL(18:0/18:1(11Z)/18:1(9Z)/16:1(9Z)) (SMP0078319); Cardiolipin Biosynthesis CL(18:0/18:1(11Z)/18:1(9Z)/18:0) (SMP0078320); Cardiolipin Biosynthesis CL(18:0/18:1(11Z)/18:1(9Z)/18:1(11Z)) (SMP0078321); Cardiolipin Biosynthesis CL(18:0/18:1(11Z)/18:1(9Z)/18:1(9Z)) (SMP0078322); Cardiolipin Biosynthesis CL(18:0/18:1(11Z)/18:1(9Z)/18:2(9Z,12Z)) (SMP0078323); Cardiolipin Biosynthesis CL(18:0/18:1(11Z)/18:1(9Z)/20:4(5Z,8Z,11Z,14Z)) (SMP0078324); Cardiolipin Biosynthesis CL(18:0/18:1(11Z)/18:1(9Z)/22:5(4Z,7Z,10Z,13Z,16Z)) (SMP0078325); Cardiolipin Biosynthesis CL(18:0/18:1(11Z)/18:1(9Z)/22:5(7Z,10Z,13Z,16Z,19Z)) (SMP0078326); Cardiolipin Biosynthesis CL(18:0/18:1(11Z)/18:1(9Z)/22:6(4Z,7Z,10Z,13Z,16Z,19Z)) (SMP0078327); Cardiolipin Biosynthesis CL(18:0/18:1(11Z)/18:2(9Z,12Z)/18:0) (SMP0078328); Cardiolipin Biosynthesis CL(18:0/18:1(11Z)/18:2(9Z,12Z)/18:1(11Z)) (SMP0078329); Cardiolipin Biosynthesis CL(18:0/18:1(11Z)/18:2(9Z,12Z)/18:1(9Z)) (SMP0078330); Cardiolipin Biosynthesis CL(18:0/18:1(11Z)/18:2(9Z,12Z)/18:2(9Z,12Z)) (SMP0078331); Cardiolipin Biosynthesis CL(18:0/18:1(11Z)/20:4(5Z,8Z,11Z,14Z)/18:0) (SMP0078332); Cardiolipin Biosynthesis CL(18:0/18:1(11Z)/20:4(5Z,8Z,11Z,14Z)/18:1(11Z)) (SMP0078333); Cardiolipin Biosynthesis CL(18:0/18:1(11Z)/20:4(5Z,8Z,11Z,14Z)/18:1(9Z)) (SMP0078334); Cardiolipin Biosynthesis CL(18:0/18:1(11Z)/20:4(5Z,8Z,11Z,14Z)/20:4(5Z,8Z,11Z,14Z)) (SMP0078335); Cardiolipin Biosynthesis CL(18:0/18:1(11Z)/22:5(4Z,7Z,10Z,13Z,16Z)/18:0) (SMP0078336); Cardiolipin Biosynthesis CL(18:0/18:1(11Z)/22:5(4Z,7Z,10Z,13Z,16Z)/18:1(11Z)) (SMP0078337); Cardiolipin Biosynthesis CL(18:0/18:1(11Z)/22:5(4Z,7Z,10Z,13Z,16Z)/18:1(9Z)) (SMP0078338); Cardiolipin Biosynthesis CL(18:0/18:1(11Z)/22:5(4Z,7Z,10Z,13Z,16Z)/22:5(4Z,7Z,10Z,13Z,16Z)) (SMP0078339); Cardiolipin Biosynthesis CL(18:0/18:1(11Z)/22:5(4Z,7Z,10Z,13Z,16Z)/22:5(7Z,10Z,13Z,16Z,19Z)) (SMP0078340); Cardiolipin Biosynthesis CL(18:0/18:1(11Z)/22:5(7Z,10Z,13Z,16Z,19Z)/18:0) (SMP0078341); Cardiolipin Biosynthesis CL(18:0/18:1(11Z)/22:5(7Z,10Z,13Z,16Z,19Z)/18:1(11Z)) (SMP0078342); Cardiolipin Biosynthesis CL(18:0/18:1(11Z)/22:5(7Z,10Z,13Z,16Z,19Z)/18:1(9Z)) (SMP0078343); Cardiolipin Biosynthesis CL(18:0/18:1(11Z)/22:5(7Z,10Z,13Z,16Z,19Z)/22:5(4Z,7Z,10Z,13Z,16Z)) (SMP0078344); Cardiolipin Biosynthesis CL(18:0/18:1(11Z)/22:5(7Z,10Z,13Z,16Z,19Z)/22:5(7Z,10Z,13Z,16Z,19Z)) (SMP0078345); Cardiolipin Biosynthesis CL(18:0/18:1(11Z)/22:6(4Z,7Z,10Z,13Z,16Z,19Z)/18:0) (SMP0078346); Cardiolipin Biosynthesis CL(18:0/18:1(11Z)/22:6(4Z,7Z,10Z,13Z,16Z,19Z)/18:1(11Z)) (SMP0078347); Cardiolipin Biosynthesis CL(18:0/18:1(11Z)/22:6(4Z,7Z,10Z,13Z,16Z,19Z)/18:1(9Z)) (SMP0078348); Cardiolipin Biosynthesis CL(18:0/18:1(11Z)/22:6(4Z,7Z,10Z,13Z,16Z,19Z)/22:6(4Z,7Z,10Z,13Z,16Z,19Z)) (SMP0078349); Cardiolipin Biosynthesis CL(18:0/18:1(9Z)/16:1(9Z)/16:1(9Z)) (SMP0078350); Cardiolipin Biosynthesis CL(18:0/18:1(9Z)/16:1(9Z)/18:0) (SMP0078351); Cardiolipin Biosynthesis CL(18:0/18:1(9Z)/16:1(9Z)/18:1(11Z)) (SMP0078352); Cardiolipin Biosynthesis CL(18:0/18:1(9Z)/16:1(9Z)/18:1(9Z)) (SMP0078353); Cardiolipin Biosynthesis CL(18:0/18:1(9Z)/18:0/18:1(9Z)) (SMP0078354); Cardiolipin Biosynthesis CL(18:0/18:1(9Z)/18:0/18:2(9Z,12Z)) (SMP0078355); Cardiolipin Biosynthesis CL(18:0/18:1(9Z)/18:0/20:4(5Z,8Z,11Z,14Z)) (SMP0078356); Cardiolipin Biosynthesis CL(18:0/18:1(9Z)/18:0/22:5(4Z,7Z,10Z,13Z,16Z)) (SMP0078357); Cardiolipin Biosynthesis CL(18:0/18:1(9Z)/18:0/22:5(7Z,10Z,13Z,16Z,19Z)) (SMP0078358); Cardiolipin Biosynthesis CL(18:0/18:1(9Z)/18:0/22:6(4Z,7Z,10Z,13Z,16Z,19Z)) (SMP0078359); Cardiolipin Biosynthesis CL(18:0/18:1(9Z)/18:1(11Z)/16:0) (SMP0078360); Cardiolipin Biosynthesis CL(18:0/18:1(9Z)/18:1(11Z)/16:1(9Z)) (SMP0078361); Cardiolipin Biosynthesis CL(18:0/18:1(9Z)/18:1(11Z)/18:0) (SMP0078362); Cardiolipin Biosynthesis CL(18:0/18:1(9Z)/18:1(11Z)/18:1(11Z)) (SMP0078363); Cardiolipin Biosynthesis CL(18:0/18:1(9Z)/18:1(11Z)/18:1(9Z)) (SMP0078364); Cardiolipin Biosynthesis CL(18:0/18:1(9Z)/18:1(11Z)/18:2(9Z,12Z)) (SMP0078365); Cardiolipin Biosynthesis CL(18:0/18:1(9Z)/18:1(11Z)/20:4(5Z,8Z,11Z,14Z)) (SMP0078366); Cardiolipin Biosynthesis CL(18:0/18:1(9Z)/18:1(11Z)/22:5(4Z,7Z,10Z,13Z,16Z)) (SMP0078367); Cardiolipin Biosynthesis CL(18:0/18:1(9Z)/18:1(11Z)/22:5(7Z,10Z,13Z,16Z,19Z)) (SMP0078368); Cardiolipin Biosynthesis CL(18:0/18:1(9Z)/18:1(11Z)/22:6(4Z,7Z,10Z,13Z,16Z,19Z)) (SMP0078369); Cardiolipin Biosynthesis CL(18:0/18:1(9Z)/18:1(9Z)/16:0) (SMP0078370); Cardiolipin Biosynthesis CL(18:0/18:1(9Z)/18:1(9Z)/16:1(9Z)) (SMP0078371); Cardiolipin Biosynthesis CL(18:0/18:1(9Z)/18:1(9Z)/18:0) (SMP0078372); Cardiolipin Biosynthesis CL(18:0/18:1(9Z)/18:1(9Z)/18:1(11Z)) (SMP0078373); Cardiolipin Biosynthesis CL(18:0/18:1(9Z)/18:1(9Z)/18:1(9Z)) (SMP0078374); Cardiolipin Biosynthesis CL(18:0/18:1(9Z)/18:1(9Z)/18:2(9Z,12Z)) (SMP0078375); Cardiolipin Biosynthesis CL(18:0/18:1(9Z)/18:1(9Z)/20:4(5Z,8Z,11Z,14Z)) (SMP0078376); Cardiolipin Biosynthesis CL(18:0/18:1(9Z)/18:1(9Z)/22:5(4Z,7Z,10Z,13Z,16Z)) (SMP0078377); Cardiolipin Biosynthesis CL(18:0/18:1(9Z)/18:1(9Z)/22:5(7Z,10Z,13Z,16Z,19Z)) (SMP0078378); Cardiolipin Biosynthesis CL(18:0/18:1(9Z)/18:1(9Z)/22:6(4Z,7Z,10Z,13Z,16Z,19Z)) (SMP0078379); Cardiolipin Biosynthesis CL(18:0/18:1(9Z)/18:2(9Z,12Z)/18:0) (SMP0078380); Cardiolipin Biosynthesis CL(18:0/18:1(9Z)/18:2(9Z,12Z)/18:1(11Z)) (SMP0078381); Cardiolipin Biosynthesis CL(18:0/18:1(9Z)/18:2(9Z,12Z)/18:1(9Z)) (SMP0078382); Cardiolipin Biosynthesis CL(18:0/18:1(9Z)/18:2(9Z,12Z)/18:2(9Z,12Z)) (SMP0078383); Cardiolipin Biosynthesis CL(18:0/18:1(9Z)/20:4(5Z,8Z,11Z,14Z)/18:0) (SMP0078384); Cardiolipin Biosynthesis CL(18:0/18:1(9Z)/20:4(5Z,8Z,11Z,14Z)/18:1(11Z)) (SMP0078385); Cardiolipin Biosynthesis CL(18:0/18:1(9Z)/20:4(5Z,8Z,11Z,14Z)/18:1(9Z)) (SMP0078386); Cardiolipin Biosynthesis CL(18:0/18:1(9Z)/20:4(5Z,8Z,11Z,14Z)/20:4(5Z,8Z,11Z,14Z)) (SMP0078387); Cardiolipin Biosynthesis CL(18:0/18:1(9Z)/22:5(4Z,7Z,10Z,13Z,16Z)/18:0) (SMP0078388); Cardiolipin Biosynthesis CL(18:0/18:1(9Z)/22:5(4Z,7Z,10Z,13Z,16Z)/18:1(11Z)) (SMP0078389); Cardiolipin Biosynthesis CL(18:0/18:1(9Z)/22:5(4Z,7Z,10Z,13Z,16Z)/18:1(9Z)) (SMP0078390); Cardiolipin Biosynthesis CL(18:0/18:1(9Z)/22:5(4Z,7Z,10Z,13Z,16Z)/22:5(4Z,7Z,10Z,13Z,16Z)) (SMP0078391); Cardiolipin Biosynthesis CL(18:0/18:1(9Z)/22:5(4Z,7Z,10Z,13Z,16Z)/22:5(7Z,10Z,13Z,16Z,19Z)) (SMP0078392); Cardiolipin Biosynthesis CL(18:0/18:1(9Z)/22:5(7Z,10Z,13Z,16Z,19Z)/18:0) (SMP0078393); Cardiolipin Biosynthesis CL(18:0/18:1(9Z)/22:5(7Z,10Z,13Z,16Z,19Z)/18:1(11Z)) (SMP0078394); Cardiolipin Biosynthesis CL(18:0/18:1(9Z)/22:5(7Z,10Z,13Z,16Z,19Z)/18:1(9Z)) (SMP0078395); Cardiolipin Biosynthesis CL(18:0/18:1(9Z)/22:5(7Z,10Z,13Z,16Z,19Z)/22:5(4Z,7Z,10Z,13Z,16Z)) (SMP0078396); Cardiolipin Biosynthesis CL(18:0/18:1(9Z)/22:5(7Z,10Z,13Z,16Z,19Z)/22:5(7Z,10Z,13Z,16Z,19Z)) (SMP0078397); Cardiolipin Biosynthesis CL(18:0/18:1(9Z)/22:6(4Z,7Z,10Z,13Z,16Z,19Z)/18:0) (SMP0078398); Cardiolipin Biosynthesis CL(18:0/18:1(9Z)/22:6(4Z,7Z,10Z,13Z,16Z,19Z)/18:1(11Z)) (SMP0078399); Cardiolipin Biosynthesis CL(18:0/18:1(9Z)/22:6(4Z,7Z,10Z,13Z,16Z,19Z)/18:1(9Z)) (SMP0078400); Cardiolipin Biosynthesis CL(18:0/18:1(9Z)/22:6(4Z,7Z,10Z,13Z,16Z,19Z)/22:6(4Z,7Z,10Z,13Z,16Z,19Z)) (SMP0078401); Cardiolipin Biosynthesis CL(18:0/18:2(9Z,12Z)/16:1(9Z)/16:1(9Z)) (SMP0078402); Cardiolipin Biosynthesis CL(18:0/18:2(9Z,12Z)/16:1(9Z)/18:0) (SMP0078403); Cardiolipin Biosynthesis CL(18:0/18:2(9Z,12Z)/16:1(9Z)/18:2(9Z,12Z)) (SMP0078404); Cardiolipin Biosynthesis CL(18:0/18:2(9Z,12Z)/18:0/18:2(9Z,12Z)) (SMP0078405); Cardiolipin Biosynthesis CL(18:0/18:2(9Z,12Z)/18:0/20:4(5Z,8Z,11Z,14Z)) (SMP0078406); Cardiolipin Biosynthesis CL(18:0/18:2(9Z,12Z)/18:0/22:5(4Z,7Z,10Z,13Z,16Z)) (SMP0078407); Cardiolipin Biosynthesis CL(18:0/18:2(9Z,12Z)/18:0/22:5(7Z,10Z,13Z,16Z,19Z)) (SMP0078408); Cardiolipin Biosynthesis CL(18:0/18:2(9Z,12Z)/18:0/22:6(4Z,7Z,10Z,13Z,16Z,19Z)) (SMP0078409); Cardiolipin Biosynthesis CL(18:0/18:2(9Z,12Z)/18:1(11Z)/18:0) (SMP0078410); Cardiolipin Biosynthesis CL(18:0/18:2(9Z,12Z)/18:1(11Z)/18:1(11Z)) (SMP0078411); Cardiolipin Biosynthesis CL(18:0/18:2(9Z,12Z)/18:1(11Z)/18:1(9Z)) (SMP0078412); Cardiolipin Biosynthesis CL(18:0/18:2(9Z,12Z)/18:1(11Z)/18:2(9Z,12Z)) (SMP0078413); Cardiolipin Biosynthesis CL(18:0/18:2(9Z,12Z)/18:1(9Z)/18:0) (SMP0078414); Cardiolipin Biosynthesis CL(18:0/18:2(9Z,12Z)/18:1(9Z)/18:1(11Z)) (SMP0078415); Cardiolipin Biosynthesis CL(18:0/18:2(9Z,12Z)/18:1(9Z)/18:1(9Z)) (SMP0078416); Cardiolipin Biosynthesis CL(18:0/18:2(9Z,12Z)/18:1(9Z)/18:2(9Z,12Z)) (SMP0078417); Cardiolipin Biosynthesis CL(18:0/18:2(9Z,12Z)/18:2(9Z,12Z)/16:0) (SMP0078418); Cardiolipin Biosynthesis CL(18:0/18:2(9Z,12Z)/18:2(9Z,12Z)/16:1(9Z)) (SMP0078419); Cardiolipin Biosynthesis CL(18:0/18:2(9Z,12Z)/18:2(9Z,12Z)/18:0) (SMP0078420); Cardiolipin Biosynthesis CL(18:0/18:2(9Z,12Z)/18:2(9Z,12Z)/18:1(11Z)) (SMP0078421); Cardiolipin Biosynthesis CL(18:0/18:2(9Z,12Z)/18:2(9Z,12Z)/18:1(9Z)) (SMP0078422); Cardiolipin Biosynthesis CL(18:0/18:2(9Z,12Z)/18:2(9Z,12Z)/18:2(9Z,12Z)) (SMP0078423); Cardiolipin Biosynthesis CL(18:0/18:2(9Z,12Z)/18:2(9Z,12Z)/20:4(5Z,8Z,11Z,14Z)) (SMP0078424); Cardiolipin Biosynthesis CL(18:0/18:2(9Z,12Z)/18:2(9Z,12Z)/22:5(4Z,7Z,10Z,13Z,16Z)) (SMP0078425); Cardiolipin Biosynthesis CL(18:0/18:2(9Z,12Z)/18:2(9Z,12Z)/22:5(7Z,10Z,13Z,16Z,19Z)) (SMP0078426); Cardiolipin Biosynthesis CL(18:0/18:2(9Z,12Z)/18:2(9Z,12Z)/22:6(4Z,7Z,10Z,13Z,16Z,19Z)) (SMP0078427); Cardiolipin Biosynthesis CL(18:0/18:2(9Z,12Z)/20:4(5Z,8Z,11Z,14Z)/18:0) (SMP0078428); Cardiolipin Biosynthesis CL(18:0/18:2(9Z,12Z)/20:4(5Z,8Z,11Z,14Z)/18:2(9Z,12Z)) (SMP0078429); Cardiolipin Biosynthesis CL(18:0/18:2(9Z,12Z)/20:4(5Z,8Z,11Z,14Z)/20:4(5Z,8Z,11Z,14Z)) (SMP0078430); Cardiolipin Biosynthesis CL(18:0/18:2(9Z,12Z)/22:5(4Z,7Z,10Z,13Z,16Z)/18:0) (SMP0078431); Cardiolipin Biosynthesis CL(18:0/18:2(9Z,12Z)/22:5(4Z,7Z,10Z,13Z,16Z)/18:2(9Z,12Z)) (SMP0078432); Cardiolipin Biosynthesis CL(18:0/18:2(9Z,12Z)/22:5(4Z,7Z,10Z,13Z,16Z)/22:5(4Z,7Z,10Z,13Z,16Z)) (SMP0078433); Cardiolipin Biosynthesis CL(18:0/18:2(9Z,12Z)/22:5(4Z,7Z,10Z,13Z,16Z)/22:5(7Z,10Z,13Z,16Z,19Z)) (SMP0078434); Cardiolipin Biosynthesis CL(18:0/18:2(9Z,12Z)/22:5(7Z,10Z,13Z,16Z,19Z)/18:0) (SMP0078435); Cardiolipin Biosynthesis CL(18:0/18:2(9Z,12Z)/22:5(7Z,10Z,13Z,16Z,19Z)/18:2(9Z,12Z)) (SMP0078436); Cardiolipin Biosynthesis CL(18:0/18:2(9Z,12Z)/22:5(7Z,10Z,13Z,16Z,19Z)/22:5(4Z,7Z,10Z,13Z,16Z)) (SMP0078437); Cardiolipin Biosynthesis CL(18:0/18:2(9Z,12Z)/22:5(7Z,10Z,13Z,16Z,19Z)/22:5(7Z,10Z,13Z,16Z,19Z)) (SMP0078438); Cardiolipin Biosynthesis CL(18:0/18:2(9Z,12Z)/22:6(4Z,7Z,10Z,13Z,16Z,19Z)/18:0) (SMP0078439); Cardiolipin Biosynthesis CL(18:0/18:2(9Z,12Z)/22:6(4Z,7Z,10Z,13Z,16Z,19Z)/18:2(9Z,12Z)) (SMP0078440); Cardiolipin Biosynthesis CL(18:0/18:2(9Z,12Z)/22:6(4Z,7Z,10Z,13Z,16Z,19Z)/22:6(4Z,7Z,10Z,13Z,16Z,19Z)) (SMP0078441); Cardiolipin Biosynthesis CL(18:0/20:4(5Z,8Z,11Z,14Z)/16:1(9Z)/16:1(9Z)) (SMP0078442); Cardiolipin Biosynthesis CL(18:0/20:4(5Z,8Z,11Z,14Z)/16:1(9Z)/18:0) (SMP0078443); Cardiolipin Biosynthesis CL(18:0/20:4(5Z,8Z,11Z,14Z)/16:1(9Z)/20:4(5Z,8Z,11Z,14Z)) (SMP0078444); Cardiolipin Biosynthesis CL(18:0/20:4(5Z,8Z,11Z,14Z)/18:0/20:4(5Z,8Z,11Z,14Z)) (SMP0078445); Cardiolipin Biosynthesis CL(18:0/20:4(5Z,8Z,11Z,14Z)/18:0/22:5(4Z,7Z,10Z,13Z,16Z)) (SMP0078446); Cardiolipin Biosynthesis CL(18:0/20:4(5Z,8Z,11Z,14Z)/18:0/22:5(7Z,10Z,13Z,16Z,19Z)) (SMP0078447); Cardiolipin Biosynthesis CL(18:0/20:4(5Z,8Z,11Z,14Z)/18:0/22:6(4Z,7Z,10Z,13Z,16Z,19Z)) (SMP0078448); Cardiolipin Biosynthesis CL(18:0/20:4(5Z,8Z,11Z,14Z)/18:1(11Z)/18:0) (SMP0078449); Cardiolipin Biosynthesis CL(18:0/20:4(5Z,8Z,11Z,14Z)/18:1(11Z)/18:1(11Z)) (SMP0078450); Cardiolipin Biosynthesis CL(18:0/20:4(5Z,8Z,11Z,14Z)/18:1(11Z)/18:1(9Z)) (SMP0078451); Cardiolipin Biosynthesis CL(18:0/20:4(5Z,8Z,11Z,14Z)/18:1(11Z)/20:4(5Z,8Z,11Z,14Z)) (SMP0078452); Cardiolipin Biosynthesis CL(18:0/20:4(5Z,8Z,11Z,14Z)/18:1(9Z)/18:0) (SMP0078453); Cardiolipin Biosynthesis CL(18:0/20:4(5Z,8Z,11Z,14Z)/18:1(9Z)/18:1(11Z)) (SMP0078454); Cardiolipin Biosynthesis CL(18:0/20:4(5Z,8Z,11Z,14Z)/18:1(9Z)/18:1(9Z)) (SMP0078455); Cardiolipin Biosynthesis CL(18:0/20:4(5Z,8Z,11Z,14Z)/18:1(9Z)/20:4(5Z,8Z,11Z,14Z)) (SMP0078456); Cardiolipin Biosynthesis CL(18:0/20:4(5Z,8Z,11Z,14Z)/18:2(9Z,12Z)/18:0) (SMP0078457); Cardiolipin Biosynthesis CL(18:0/20:4(5Z,8Z,11Z,14Z)/18:2(9Z,12Z)/18:2(9Z,12Z)) (SMP0078458); Cardiolipin Biosynthesis CL(18:0/20:4(5Z,8Z,11Z,14Z)/18:2(9Z,12Z)/20:4(5Z,8Z,11Z,14Z)) (SMP0078459); Cardiolipin Biosynthesis CL(18:0/20:4(5Z,8Z,11Z,14Z)/20:4(5Z,8Z,11Z,14Z)/16:0) (SMP0078460); Cardiolipin Biosynthesis CL(18:0/20:4(5Z,8Z,11Z,14Z)/20:4(5Z,8Z,11Z,14Z)/16:1(9Z)) (SMP0078461); Cardiolipin Biosynthesis CL(18:0/20:4(5Z,8Z,11Z,14Z)/20:4(5Z,8Z,11Z,14Z)/18:0) (SMP0078462); Cardiolipin Biosynthesis CL(18:0/20:4(5Z,8Z,11Z,14Z)/20:4(5Z,8Z,11Z,14Z)/18:1(11Z)) (SMP0078463); Cardiolipin Biosynthesis CL(18:0/20:4(5Z,8Z,11Z,14Z)/20:4(5Z,8Z,11Z,14Z)/18:1(9Z)) (SMP0078464); Cardiolipin Biosynthesis CL(18:0/20:4(5Z,8Z,11Z,14Z)/20:4(5Z,8Z,11Z,14Z)/18:2(9Z,12Z)) (SMP0078465); Cardiolipin Biosynthesis CL(18:0/20:4(5Z,8Z,11Z,14Z)/20:4(5Z,8Z,11Z,14Z)/20:4(5Z,8Z,11Z,14Z)) (SMP0078466); Cardiolipin Biosynthesis CL(18:0/20:4(5Z,8Z,11Z,14Z)/20:4(5Z,8Z,11Z,14Z)/22:5(4Z,7Z,10Z,13Z,16Z)) (SMP0078467); Cardiolipin Biosynthesis CL(18:0/20:4(5Z,8Z,11Z,14Z)/20:4(5Z,8Z,11Z,14Z)/22:5(7Z,10Z,13Z,16Z,19Z)) (SMP0078468); Cardiolipin Biosynthesis CL(18:0/20:4(5Z,8Z,11Z,14Z)/20:4(5Z,8Z,11Z,14Z)/22:6(4Z,7Z,10Z,13Z,16Z,19Z)) (SMP0078469); Cardiolipin Biosynthesis CL(18:0/20:4(5Z,8Z,11Z,14Z)/22:5(4Z,7Z,10Z,13Z,16Z)/18:0) (SMP0078470); Cardiolipin Biosynthesis CL(18:0/20:4(5Z,8Z,11Z,14Z)/22:5(4Z,7Z,10Z,13Z,16Z)/20:4(5Z,8Z,11Z,14Z)) (SMP0078471); Cardiolipin Biosynthesis CL(18:0/20:4(5Z,8Z,11Z,14Z)/22:5(4Z,7Z,10Z,13Z,16Z)/22:5(4Z,7Z,10Z,13Z,16Z)) (SMP0078472); Cardiolipin Biosynthesis CL(18:0/20:4(5Z,8Z,11Z,14Z)/22:5(4Z,7Z,10Z,13Z,16Z)/22:5(7Z,10Z,13Z,16Z,19Z)) (SMP0078473); Cardiolipin Biosynthesis CL(18:0/20:4(5Z,8Z,11Z,14Z)/22:5(7Z,10Z,13Z,16Z,19Z)/18:0) (SMP0078474); Cardiolipin Biosynthesis CL(18:0/20:4(5Z,8Z,11Z,14Z)/22:5(7Z,10Z,13Z,16Z,19Z)/20:4(5Z,8Z,11Z,14Z)) (SMP0078475); Cardiolipin Biosynthesis CL(18:0/20:4(5Z,8Z,11Z,14Z)/22:5(7Z,10Z,13Z,16Z,19Z)/22:5(4Z,7Z,10Z,13Z,16Z)) (SMP0078476); Cardiolipin Biosynthesis CL(18:0/20:4(5Z,8Z,11Z,14Z)/22:5(7Z,10Z,13Z,16Z,19Z)/22:5(7Z,10Z,13Z,16Z,19Z)) (SMP0078477); Cardiolipin Biosynthesis CL(18:0/20:4(5Z,8Z,11Z,14Z)/22:6(4Z,7Z,10Z,13Z,16Z,19Z)/18:0) (SMP0078478); Cardiolipin Biosynthesis CL(18:0/20:4(5Z,8Z,11Z,14Z)/22:6(4Z,7Z,10Z,13Z,16Z,19Z)/20:4(5Z,8Z,11Z,14Z)) (SMP0078479); Cardiolipin Biosynthesis CL(18:0/20:4(5Z,8Z,11Z,14Z)/22:6(4Z,7Z,10Z,13Z,16Z,19Z)/22:6(4Z,7Z,10Z,13Z,16Z,19Z)) (SMP0078480); Cardiolipin Biosynthesis CL(18:0/22:5(4Z,7Z,10Z,13Z,16Z)/16:1(9Z)/16:1(9Z)) (SMP0078481); Cardiolipin Biosynthesis CL(18:0/22:5(4Z,7Z,10Z,13Z,16Z)/16:1(9Z)/18:0) (SMP0078482); Cardiolipin Biosynthesis CL(18:0/22:5(4Z,7Z,10Z,13Z,16Z)/16:1(9Z)/22:5(4Z,7Z,10Z,13Z,16Z)) (SMP0078483); Cardiolipin Biosynthesis CL(18:0/22:5(4Z,7Z,10Z,13Z,16Z)/16:1(9Z)/22:5(7Z,10Z,13Z,16Z,19Z)) (SMP0078484); Cardiolipin Biosynthesis CL(18:0/22:5(4Z,7Z,10Z,13Z,16Z)/18:0/22:5(4Z,7Z,10Z,13Z,16Z)) (SMP0078485); Cardiolipin Biosynthesis CL(18:0/22:5(4Z,7Z,10Z,13Z,16Z)/18:0/22:5(7Z,10Z,13Z,16Z,19Z)) (SMP0078486); Cardiolipin Biosynthesis CL(18:0/22:5(4Z,7Z,10Z,13Z,16Z)/18:0/22:6(4Z,7Z,10Z,13Z,16Z,19Z)) (SMP0078487); Cardiolipin Biosynthesis CL(18:0/22:5(4Z,7Z,10Z,13Z,16Z)/18:1(11Z)/18:0) (SMP0078488); Cardiolipin Biosynthesis CL(18:0/22:5(4Z,7Z,10Z,13Z,16Z)/18:1(11Z)/18:1(11Z)) (SMP0078489); Cardiolipin Biosynthesis CL(18:0/22:5(4Z,7Z,10Z,13Z,16Z)/18:1(11Z)/18:1(9Z)) (SMP0078490); Cardiolipin Biosynthesis CL(18:0/22:5(4Z,7Z,10Z,13Z,16Z)/18:1(11Z)/22:5(4Z,7Z,10Z,13Z,16Z)) (SMP0078491); Cardiolipin Biosynthesis CL(18:0/22:5(4Z,7Z,10Z,13Z,16Z)/18:1(11Z)/22:5(7Z,10Z,13Z,16Z,19Z)) (SMP0078492); Cardiolipin Biosynthesis CL(18:0/22:5(4Z,7Z,10Z,13Z,16Z)/18:1(9Z)/18:0) (SMP0078493); Cardiolipin Biosynthesis CL(18:0/22:5(4Z,7Z,10Z,13Z,16Z)/18:1(9Z)/18:1(11Z)) (SMP0078494); Cardiolipin Biosynthesis CL(18:0/22:5(4Z,7Z,10Z,13Z,16Z)/18:1(9Z)/18:1(9Z)) (SMP0078495); Cardiolipin Biosynthesis CL(18:0/22:5(4Z,7Z,10Z,13Z,16Z)/18:1(9Z)/22:5(4Z,7Z,10Z,13Z,16Z)) (SMP0078496); Cardiolipin Biosynthesis CL(18:0/22:5(4Z,7Z,10Z,13Z,16Z)/18:1(9Z)/22:5(7Z,10Z,13Z,16Z,19Z)) (SMP0078497); Cardiolipin Biosynthesis CL(18:0/22:5(4Z,7Z,10Z,13Z,16Z)/18:2(9Z,12Z)/18:0) (SMP0078498); Cardiolipin Biosynthesis CL(18:0/22:5(4Z,7Z,10Z,13Z,16Z)/18:2(9Z,12Z)/18:2(9Z,12Z)) (SMP0078499); Cardiolipin Biosynthesis CL(18:0/22:5(4Z,7Z,10Z,13Z,16Z)/18:2(9Z,12Z)/22:5(4Z,7Z,10Z,13Z,16Z)) (SMP0078500); Cardiolipin Biosynthesis CL(18:0/22:5(4Z,7Z,10Z,13Z,16Z)/18:2(9Z,12Z)/22:5(7Z,10Z,13Z,16Z,19Z)) (SMP0078501); Cardiolipin Biosynthesis CL(18:0/22:5(4Z,7Z,10Z,13Z,16Z)/20:4(5Z,8Z,11Z,14Z)/18:0) (SMP0078502); Cardiolipin Biosynthesis CL(18:0/22:5(4Z,7Z,10Z,13Z,16Z)/20:4(5Z,8Z,11Z,14Z)/20:4(5Z,8Z,11Z,14Z)) (SMP0078503); Cardiolipin Biosynthesis CL(18:0/22:5(4Z,7Z,10Z,13Z,16Z)/20:4(5Z,8Z,11Z,14Z)/22:5(4Z,7Z,10Z,13Z,16Z)) (SMP0078504); Cardiolipin Biosynthesis CL(18:0/22:5(4Z,7Z,10Z,13Z,16Z)/20:4(5Z,8Z,11Z,14Z)/22:5(7Z,10Z,13Z,16Z,19Z)) (SMP0078505); Cardiolipin Biosynthesis CL(18:0/22:5(4Z,7Z,10Z,13Z,16Z)/22:5(4Z,7Z,10Z,13Z,16Z)/16:0) (SMP0078506); Cardiolipin Biosynthesis CL(18:0/22:5(4Z,7Z,10Z,13Z,16Z)/22:5(4Z,7Z,10Z,13Z,16Z)/16:1(9Z)) (SMP0078507); Cardiolipin Biosynthesis CL(18:0/22:5(4Z,7Z,10Z,13Z,16Z)/22:5(4Z,7Z,10Z,13Z,16Z)/18:0) (SMP0078508); Cardiolipin Biosynthesis CL(18:0/22:5(4Z,7Z,10Z,13Z,16Z)/22:5(4Z,7Z,10Z,13Z,16Z)/18:1(11Z)) (SMP0078509); Cardiolipin Biosynthesis CL(18:0/22:5(4Z,7Z,10Z,13Z,16Z)/22:5(4Z,7Z,10Z,13Z,16Z)/18:1(9Z)) (SMP0078510); Cardiolipin Biosynthesis CL(18:0/22:5(4Z,7Z,10Z,13Z,16Z)/22:5(4Z,7Z,10Z,13Z,16Z)/18:2(9Z,12Z)) (SMP0078511); Cardiolipin Biosynthesis CL(18:0/22:5(4Z,7Z,10Z,13Z,16Z)/22:5(4Z,7Z,10Z,13Z,16Z)/20:4(5Z,8Z,11Z,14Z)) (SMP0078512); Cardiolipin Biosynthesis CL(18:0/22:5(4Z,7Z,10Z,13Z,16Z)/22:5(4Z,7Z,10Z,13Z,16Z)/22:5(4Z,7Z,10Z,13Z,16Z)) (SMP0078513); Cardiolipin Biosynthesis CL(18:0/22:5(4Z,7Z,10Z,13Z,16Z)/22:5(4Z,7Z,10Z,13Z,16Z)/22:5(7Z,10Z,13Z,16Z,19Z)) (SMP0078514); Cardiolipin Biosynthesis CL(18:0/22:5(4Z,7Z,10Z,13Z,16Z)/22:5(4Z,7Z,10Z,13Z,16Z)/22:6(4Z,7Z,10Z,13Z,16Z,19Z)) (SMP0078515); Cardiolipin Biosynthesis CL(18:0/22:5(4Z,7Z,10Z,13Z,16Z)/22:5(7Z,10Z,13Z,16Z,19Z)/16:0) (SMP0078516); Cardiolipin Biosynthesis CL(18:0/22:5(4Z,7Z,10Z,13Z,16Z)/22:5(7Z,10Z,13Z,16Z,19Z)/16:1(9Z)) (SMP0078517); Cardiolipin Biosynthesis CL(18:0/22:5(4Z,7Z,10Z,13Z,16Z)/22:5(7Z,10Z,13Z,16Z,19Z)/18:0) (SMP0078518); Cardiolipin Biosynthesis CL(18:0/22:5(4Z,7Z,10Z,13Z,16Z)/22:5(7Z,10Z,13Z,16Z,19Z)/18:1(11Z)) (SMP0078519); Cardiolipin Biosynthesis CL(18:0/22:5(4Z,7Z,10Z,13Z,16Z)/22:5(7Z,10Z,13Z,16Z,19Z)/18:1(9Z)) (SMP0078520); Cardiolipin Biosynthesis CL(18:0/22:5(4Z,7Z,10Z,13Z,16Z)/22:5(7Z,10Z,13Z,16Z,19Z)/18:2(9Z,12Z)) (SMP0078521); Cardiolipin Biosynthesis CL(18:0/22:5(4Z,7Z,10Z,13Z,16Z)/22:5(7Z,10Z,13Z,16Z,19Z)/20:4(5Z,8Z,11Z,14Z)) (SMP0078522); Cardiolipin Biosynthesis CL(18:0/22:5(4Z,7Z,10Z,13Z,16Z)/22:5(7Z,10Z,13Z,16Z,19Z)/22:5(4Z,7Z,10Z,13Z,16Z)) (SMP0078523); Cardiolipin Biosynthesis CL(18:0/22:5(4Z,7Z,10Z,13Z,16Z)/22:5(7Z,10Z,13Z,16Z,19Z)/22:5(7Z,10Z,13Z,16Z,19Z)) (SMP0078524); Cardiolipin Biosynthesis CL(18:0/22:5(4Z,7Z,10Z,13Z,16Z)/22:5(7Z,10Z,13Z,16Z,19Z)/22:6(4Z,7Z,10Z,13Z,16Z,19Z)) (SMP0078525); Cardiolipin Biosynthesis CL(18:0/22:5(4Z,7Z,10Z,13Z,16Z)/22:6(4Z,7Z,10Z,13Z,16Z,19Z)/18:0) (SMP0078526); Cardiolipin Biosynthesis CL(18:0/22:5(4Z,7Z,10Z,13Z,16Z)/22:6(4Z,7Z,10Z,13Z,16Z,19Z)/22:5(4Z,7Z,10Z,13Z,16Z)) (SMP0078527); Cardiolipin Biosynthesis CL(18:0/22:5(4Z,7Z,10Z,13Z,16Z)/22:6(4Z,7Z,10Z,13Z,16Z,19Z)/22:5(7Z,10Z,13Z,16Z,19Z)) (SMP0078528); Cardiolipin Biosynthesis CL(18:0/22:5(4Z,7Z,10Z,13Z,16Z)/22:6(4Z,7Z,10Z,13Z,16Z,19Z)/22:6(4Z,7Z,10Z,13Z,16Z,19Z)) (SMP0078529); Cardiolipin Biosynthesis CL(18:0/22:5(7Z,10Z,13Z,16Z,19Z)/16:1(9Z)/16:1(9Z)) (SMP0078530); Cardiolipin Biosynthesis CL(18:0/22:5(7Z,10Z,13Z,16Z,19Z)/16:1(9Z)/18:0) (SMP0078531); Cardiolipin Biosynthesis CL(18:0/22:5(7Z,10Z,13Z,16Z,19Z)/16:1(9Z)/22:5(4Z,7Z,10Z,13Z,16Z)) (SMP0078532); Cardiolipin Biosynthesis CL(18:0/22:5(7Z,10Z,13Z,16Z,19Z)/16:1(9Z)/22:5(7Z,10Z,13Z,16Z,19Z)) (SMP0078533); Cardiolipin Biosynthesis CL(18:0/22:5(7Z,10Z,13Z,16Z,19Z)/18:0/22:5(7Z,10Z,13Z,16Z,19Z)) (SMP0078534); Cardiolipin Biosynthesis CL(18:0/22:5(7Z,10Z,13Z,16Z,19Z)/18:0/22:6(4Z,7Z,10Z,13Z,16Z,19Z)) (SMP0078535); Cardiolipin Biosynthesis CL(18:0/22:5(7Z,10Z,13Z,16Z,19Z)/18:1(11Z)/18:0) (SMP0078536); Cardiolipin Biosynthesis CL(18:0/22:5(7Z,10Z,13Z,16Z,19Z)/18:1(11Z)/18:1(11Z)) (SMP0078537); Cardiolipin Biosynthesis CL(18:0/22:5(7Z,10Z,13Z,16Z,19Z)/18:1(11Z)/18:1(9Z)) (SMP0078538); Cardiolipin Biosynthesis CL(18:0/22:5(7Z,10Z,13Z,16Z,19Z)/18:1(11Z)/22:5(4Z,7Z,10Z,13Z,16Z)) (SMP0078539); Cardiolipin Biosynthesis CL(18:0/22:5(7Z,10Z,13Z,16Z,19Z)/18:1(11Z)/22:5(7Z,10Z,13Z,16Z,19Z)) (SMP0078540); Cardiolipin Biosynthesis CL(18:0/22:5(7Z,10Z,13Z,16Z,19Z)/18:1(9Z)/18:0) (SMP0078541); Cardiolipin Biosynthesis CL(18:0/22:5(7Z,10Z,13Z,16Z,19Z)/18:1(9Z)/18:1(11Z)) (SMP0078542); Cardiolipin Biosynthesis CL(18:0/22:5(7Z,10Z,13Z,16Z,19Z)/18:1(9Z)/18:1(9Z)) (SMP0078543); Cardiolipin Biosynthesis CL(18:0/22:5(7Z,10Z,13Z,16Z,19Z)/18:1(9Z)/22:5(4Z,7Z,10Z,13Z,16Z)) (SMP0078544); Cardiolipin Biosynthesis CL(18:0/22:5(7Z,10Z,13Z,16Z,19Z)/18:1(9Z)/22:5(7Z,10Z,13Z,16Z,19Z)) (SMP0078545); Cardiolipin Biosynthesis CL(18:0/22:5(7Z,10Z,13Z,16Z,19Z)/18:2(9Z,12Z)/18:0) (SMP0078546); Cardiolipin Biosynthesis CL(18:0/22:5(7Z,10Z,13Z,16Z,19Z)/18:2(9Z,12Z)/18:2(9Z,12Z)) (SMP0078547); Cardiolipin Biosynthesis CL(18:0/22:5(7Z,10Z,13Z,16Z,19Z)/18:2(9Z,12Z)/22:5(4Z,7Z,10Z,13Z,16Z)) (SMP0078548); Cardiolipin Biosynthesis CL(18:0/22:5(7Z,10Z,13Z,16Z,19Z)/18:2(9Z,12Z)/22:5(7Z,10Z,13Z,16Z,19Z)) (SMP0078549); Cardiolipin Biosynthesis CL(18:0/22:5(7Z,10Z,13Z,16Z,19Z)/20:4(5Z,8Z,11Z,14Z)/18:0) (SMP0078550); Cardiolipin Biosynthesis CL(18:0/22:5(7Z,10Z,13Z,16Z,19Z)/20:4(5Z,8Z,11Z,14Z)/20:4(5Z,8Z,11Z,14Z)) (SMP0078551)